MNXR202801: reaction in the MetaNetX namespace

Reaction: (R)-3-hydroxy-2-oxobutanoate + NH4(+) + H2O2 = D-allo-threonine + O2 + H2O
Mass and charge balanced.

The same reaction in each source database:
- Rhea 78239: D-allo-threonine + O2 + H2O = (R)-3-hydroxy-2-oxobutanoate + H2O2 + NH4(+)
